# PSAP deficiency
KEGG variant 5660v1, Homo sapiens
Type: 
Gene: PSAP  prosaposin isoform a preproprotein

## Variations
  mutations; OmimVar: 176801

## Networks
  Sphingolipid degradation (nt06014)
  Lysosome (nt06551)

## Diseases
  Parkinson disease (H00057)
  Gaucher disease (H00126)
  Metachromatic leukodystrophy (H00127)
  Krabbe disease (H00135)
  Sphingolipidosis (H00423)
  Combined SAP deficiency (H01239)

## References
  Hulkova H et al. A novel mutation in the coding region of the prosaposin gene leads to a complete deficiency of prosaposin and saposins, and is associated with a complex sphingolipidosis dominated by lactosylceramide accumulation. Hum Mol Genet 10:927-40 (2001) doi:10.1093/hmg/10.9.927
  Schnabel D et al. Mutation in the sphingolipid activator protein 2 in a patient with a variant of Gaucher disease. FEBS Lett 284:57-9 (1991) PMID:2060627
  Spiegel R et al. A mutation in the saposin A coding region of the prosaposin gene in an infant presenting as Krabbe disease: first report of saposin A deficiency in humans. Mol Genet Metab 84:160-6 (2005) doi:10.1016/j.ymgme.2004.10.004
  Kuchar L et al. Prosaposin deficiency and saposin B deficiency (activator-deficient metachromatic leukodystrophy): report on two patients detected by analysis of urinary sphingolipids and carrying novel PSAP gene mutations. Am J Med Genet A 149A:613-21 (2009) doi:10.1002/ajmg.a.32712
